Reaction: 2 3,3',5,5'-tetramethylbenzidine (MNXM35987) + H2O2 (MNXM732620) = 2 4-(4-Imino-3,5-dimethylcyclohexa-2,5-dien-1-ylidene)-2,6-dimethylcyclohexa-2,5-dien-1-imine (MNXM819782) + 2 H2O (WATER)
Not balanced or not checked.
Compounds:
- 3,3',5,5'-tetramethylbenzidine (MNXM35987; metacycM:CPD-12812), C16H20N2, charge 0, SMILES CC1=CC(C2=CC(C)=C(N)C(C)=C2)=CC(C)=C1N
- H2O2 (MNXM732620; chebi:16240), H2O2, charge 0, SMILES [H]OO[H]
- 4-(4-Imino-3,5-dimethylcyclohexa-2,5-dien-1-ylidene)-2,6-dimethylcyclohexa-2,5-dien-1-imine (MNXM819782; sabiorkM:31212), C16H18N2, charge 0, SMILES CC1=CC(=C2C=C(C)C(=N)C(C)=C2)C=C(C)C1=N
- H2O (WATER; mnx:WATER), H2O, charge 0, SMILES [H]O[H]

The same reaction in each source database:
- SABIO-RK: H2O2 + 2 3,3',5,5'-Tetramethylbenzidine = 2 H2O + 2 4-(4-Imino-3,5-dimethylcyclohexa-2,5-dien-1-ylidene)-2,6-dimethylcyclohexa-2,5-dien-1-imine

Names: peroxidase
EC numbers: 1.11.1.7 (peroxidase)
Source identifiers: SABIO-RK 15151
MetaNetX MNXR172924
